Relations of Homo sapiens CRTC2 in PhosphoSitePlus, through Pathway Commons

CRTC2 has its phosphorylation controlled by CDK2 [PMID 16964243, 18220336, 18669648, 18707149, 18847512, 19276368 and 18 more]; MAPK1 [PMID 33000695].